Rotavirus interactions with the host innate immune system
Host Cell Response to Rotavirus Infection with Emphasis on Virus–Glycan Interactions, Cholesterol Metabolism, and Innate Immunity. Molly Raque, et al. Viruses. 2023 Jul;15(7). PMC10385841, F4

(A) Rotavirus interactions with the host innate immune system. RV is recognized by retinoic acid-inducible gene I (IRIG-I) and melanoma differentiation-associated gene 5 (MDA-5) receptors, followed by activation of the transcription factors IRF3 and NF-kB through signaling facilitated by mitochondrial antiviral-signaling protein (MAVS). The activated interferon regulatory factor 3 (IRF3) and nuclear factor kappa-light-chain-enhancer of activated B cells (NF-kB) modulate the expression of types I and III interferons (IFNs) stimulating the synthesis of IFN stimulatory genes. Activation of the NF-κB pathway by PRRs results in the production of proinflammatory cytokines and chemokines. IFNs are then released and bind to their respective receptors leading to activation of signal transducer and of transcription (STAT)-1, STAT-2, and IRF9 and further promoting IFN production creating an “antiviral state”. (B) DEGs associated with IFN signaling modulated in response to PIE infection with G9P[13] and G5P[7]. Bars indicate the fold-change difference between infected PIEs and uninfected control. Blue symbols represent p values in log10 format

Possible Homo sapiens genes, matched automatically to the figure's text: MAVS, IRF3, CCL25, CCL28, IFNAR1, STAT2, STAT1, IRF9, OAS1, MX1, IFNAR2, IFNE, IL6
